Personalizing Therapy with Targeted Agents in Non-Small Cell Lung Cancer
Personalizing Therapy with Targeted Agents in Non-Small Cell Lung Cancer. Rodrigo Dienstmann, et al. Oncotarget. 2011 Mar;2(3):165-177. PMC3260814, F1

. Epidermal Growth Factor Receptor (EGFR) pathway and anti-EGFR therapy in clinical use.

Text mining of the figure suggests these Homo sapiens genes: EGFR, PTEN, MTOR
